Stress-induced angiogenesis enabled by tars1 Drer
Organism: Danio rerio
Type: Gene Ontology causal activity model

Activities:
1. activity of tars1 [mutant phenotype: PMID 34697290]
   is causally upstream of or within sprouting angiogenesis [mutant phenotype: PMID 34697290]

Gene products: tars1